Organism: Rhodopseudomonas palustris (strain BisB18)

Sub-pathway: phosphatidylethanolamine from CDP-diacylglycerol
Step 2 of 2: Phosphatidylserine decarboxylase proenzyme, gene psd (RPC_2095), UniProt Q216N7, EC 4.1.1.65
  a 1,2-diacyl-sn-glycero-3-phospho-L-serine + H(+) = a 1,2-diacyl-sn-glycero-3-phosphoethanolamine + CO2 [RHEA:20828]
  Cofactors: pyruvate
  Location: Cell membrane; Peripheral membrane protein
  Evidence for the pathway: by sequence model

Pathway: phosphatidylethanolamine biosynthesis (phospholipid metabolism) in Rhodopseudomonas palustris (strain BisB18).
